Acetyl-CoA carboxylase 1 (ACACA, UniProt Q13085)

Organism: Homo sapiens
Cofactors: Biotin, 2 Manganese
EC: 6.4.1.2; 6.3.4.14

Reactions catalysed
Adenosine triphosphate + Hydrogen carbonate + Acetyl-CoA => Phosphoric acid + Adenosine diphosphate + Malonyl-CoA
Acetyl-CoA => Malonyl-CoA

Function
Catalyzes the rate-limiting reaction in the biogenesis of long-chain fatty acids. Carries out three functions: biotin carboxyl carrier protein, biotin carboxylase and carboxyltransferase.